Reaction: H2O + O2 + Indole-3-acetaldehyde <-> H2O2 + Indole-3-acetate (SABIO-RK)

Arabidopsis thaliana: indole-3-acetaldehyde oxidase (EC 1.2.3.7), AAO3 (Q7G9P4). Source: Abscisic aldehyde oxidase in leaves of Arabidopsis thaliana (PMID 10972874).
  Indole-3-acetaldehyde + O2 + H2O => H2O2 + Indole-3-acetate; tissue leaf; recombinant; pH 7.4, 25 °C; Km(Indole-3-acetaldehyde) 3.4e-05 M